# Adam22-Lgi1-Dlg4 complex
Organism: Rattus norvegicus
Source: CORUM 5.0

Subunits:
- Adam22
- Dlg4
- Lgi1